fluoroacetate degradation

1 reaction in ModelSEED biochemistry, ordered through shared intermediates.

1. R02857 (rxn02050): H+ + Glycolate + F- <=> H2O + HFA. EC 3.8.1.3

Classes: Detoxification